Pathway figure: Regulation of the Hippo pathway by upstream signals
Paper: Mechanisms of Hippo pathway regulation. Zhipeng Meng, et al. Genes Dev. 2016 Jan 1;30(1):1-17. PMC4701972, F2
Text mining of the figure suggests these Homo sapiens genes: TAOK2, TAOK3, TAOK1, NF2, MST1, RHO, LATS1, LATS2, CDK1

Caption: Regulation of the Hippo pathway by upstream signals. Cyclic stretch or high extracellular matrix stiffness inhibits LATS1/2 phosphorylation through Rho-GTPases and JNK1/2. G-protein-coupled receptors (GPCRs) can either activate or suppress LATS1/2 depending on the types of the Gα proteins involved. The LATS1/2 activation is also controlled by cell polarity and architecture through KIBRA/NF2, adherens junctions (AJ), and tight junctions (TJ). Energy status modulates YAP and TAZ activity via AMPK. Cell cycle affects YAP and TAZ through either LATS1/2- or CDK1-mediated protein phosphorylation.
